# G protein-coupled receptor 78
KEGG ortholog K08418
Symbol: GPR78

## Functional classification
- KEGG Orthology (KO) > Brite Hierarchies > Protein families: signaling and cellular processes > G protein-coupled receptors
- G protein-coupled receptors > Rhodopsin family > Others > Orphan GPCRs / unclassified GPCRs

## Genes in model organisms
- Homo sapiens (human): GPR78

## References
- Jones PG et al. Tissue distribution and functional analyses of the constitutively active orphan G protein coupled receptors, GPR26 and GPR78. Biochim Biophys Acta 1770:890-901 (2007) PMID:17363172
